# heat shock protein HscA Hsc66 (hscA, PA3810)

Organism: Pseudomonas aeruginosa PAO1
Location: Cytoplasmic
General function: obsolete ATP catabolic process, protein folding
Specific function: ATP binding

## Gene Ontology
Function: ATP binding
Process: obsolete ATP catabolic process; protein folding